small nucleolar RNA SNOR1
KEGG ortholog K28491
Symbol: SNOR1

Genes in model organisms
Arabidopsis thaliana (thale cress): AT3G05335, AT3G27865
